POLR3A (polymerase (RNA) III (DNA directed) polypeptide A, 155kDa)
Signalling relations curated in SPIKE. Organism: Homo sapiens.

Member of: RNA Polymerase III Holoenzyme (complex)